Receptor: Ryr3
Organism: Mus musculus
Protein name: Ryanodine receptor 3

Ligands in cell-cell communication lists:
Adenosine triphosphate: listed by MEBOCOST; metabolite receptor
Calcium: listed by MEBOCOST; metabolite receptor